Text mining of the figure suggests these Homo sapiens genes: ZC3H13, RBM15, YTHDF3, YTHDF1, YTHDF2, WTAP, METTL3, METTL14, METTL16, YTHDC1, FTO, ALKBH3, ALKBH5

Caption: Mechanism of m6A modification. m6A RNA modification is a dynamic process collaboratively regulated by "writers," "erasers," and "readers." The "writers" function, responsible for adding m6A to RNA, is primarily executed by the methyltransferase complex (MTC) with METTL3-METTL14-WTAP as its core. This process is orchestrated by the distinct roles of each subunit: METTL3 drives the catalytic activity, METTL14 enhances substrate binding and stability, and WTAP guides the complex to specific nuclear regions (such as nuclear speckles) for modification, enabling recognition of the RRACH sequence. Additionally, accessory factors like ZC3H13, RBM15, and KIAA1429 also participate in regulating MTC function. The "erasers," mainly FTO and ALKBH5, are capable of removing m6A modifications; FTO acts through an oxidative pathway, while ALKBH5 preferentially targets single-stranded RNA, with ALKBH3 exhibiting a similar function. Finally, "readers," such as the YTH family, IGF2BP family, and HNRNP family, specifically recognize m6A sites and mediate downstream effects including RNA stability, translation, splicing, and transport. Members of the YTH family perform different functions depending on their subcellular localization (nuclear or cytoplasmic) (By Figdraw)
Paper: Epigenetic transcriptional regulation of skeletal aging: The emerging role of m6A methylation. Changheng Song, et al. J Orthop Translat. 2026 May;58(NA). PMC13068658, F1
Pathway figure: M6A modification
